Compound: Coformycin
KEGG compound C01677

Properties:
* Formula: C11H16N4O5
* Exact mass: 284.1121
* Mol weight: 284.2685

Reactions:
* Coformycin + NADP+ <=> 8-Oxocoformycin + NADPH + H+ (R03667, EC 1.1.1.235)

Cross-references:
* CAS: 11033-22-0
* PubChem: 4820
* ChEBI: 16213
* PDB-CCD: CFE[PDBj]
* NIKKAJI: J13.334E
